mkks (ZFIN:ZDB-GENE-040426-757)
GO-CAM causal activity model. Organism: Danio rerio.

Annotated activities:
- mkks acts causally upstream of or within cilium assembly [mutant phenotype: PMID 16399798]
- mkks acts causally upstream of or within convergent extension involved in gastrulation [mutant phenotype: PMID 16582908, PMID 17160889]
- mkks acts causally upstream of or within heart looping [mutant phenotype: PMID 16399798]
- mkks acts causally upstream of or within camera-type eye development [genetic interaction: PMID 22446187]
- mkks acts causally upstream of or within gastrulation [mutant phenotype: PMID 20498079]
- mkks acts causally upstream of or within inner ear development [genetic interaction: PMID 22446187]
- mkks acts causally upstream of or within convergent extension [genetic interaction, mutant phenotype: PMID 17906624]
- mkks acts causally upstream of or within determination of left/right symmetry [genetic interaction, mutant phenotype: PMID 16399798, PMID 18381349]
- mkks acts causally upstream of or within pigment granule aggregation in cell center [mutant phenotype: PMID 16399798]
- mkks acts causally upstream of or within Kupffer's vesicle development [genetic interaction, mutant phenotype: PMID 16399798, PMID 18381349]
- mkks acts causally upstream of or within melanosome transport [genetic interaction, mutant phenotype: PMID 16399798, PMID 18381349, PMID 28753627]
- mkks has protein binding; input smarcc1a [physical interaction: PMID 28753627]
Other statements:
- mkks (located in cytoplasm) [direct assay: PMID 28753627]
- mkks (located in nucleus) [direct assay: PMID 28753627]